Riboflavin metabolism in Acinetobacter baumannii AYE
Subsystem of iCN718, a genome-scale metabolic model of Acinetobacter baumannii AYE. It holds 10 reactions and 8 genes.

1. Nicotinate-nucleotide dimethylbenzimidazole phosphoribosyltransferase (NNDMBRT), EC 2.4.2.21
   5,6-Dimethylbenzimidazole + Nicotinate D-ribonucleotide → N1-(5-Phospho-alpha-D-ribosyl)-5,6-dimethylbenzimidazole + H+ + Nicotinate  (cytosol)
   Genes: ABAYE_RS10195
   Rhea 11196, 11197; KEGG R04148; MetaNetX MNXR101979

2. 3,4-Dihydroxy-2-butanone-4-phosphate synthase (DB4PS), EC 4.1.99.12
   D-Ribulose 5-phosphate → 3,4-dihydroxy-2-butanone 4-phosphate + Formate + H+  (cytosol)
   Genes: ABAYE_RS01020 or ABAYE_RS14890
   KEGG R07281; MetaNetX MNXR97178

3. Riboflavin synthase (RBFSa), EC 2.5.1.9, 2.5.1.78
   4-(1-D-Ribitylamino)-5-aminouracil + 3,4-dihydroxy-2-butanone 4-phosphate → 6,7-Dimethyl-8-(1-D-ribityl)lumazine + 2 H2O + Phosphate  (cytosol)
   Genes: ABAYE_RS01015
   KEGG R04457; MetaNetX MNXR97501

4. Riboflavin synthase (RBFSb), EC 2.5.1.9
   2 6,7-Dimethyl-8-(1-D-ribityl)lumazine → 4-(1-D-Ribitylamino)-5-aminouracil + Riboflavin C17H20N4O6  (cytosol)
   Genes: ABAYE_RS17635
   Rhea 20773, 20774; KEGG R00066; MetaNetX MNXR103430

5. Riboflavin kinase (RBFK), EC 2.7.1.26
   ATP C10H12N5O13P3 + Riboflavin C17H20N4O6 → ADP C10H12N5O10P2 + FMN C17H19N4O9P + H+  (cytosol)
   Genes: ABAYE_RS19090
   Rhea 14360, 14359; KEGG R00549; MetaNetX MNXR103429

6. FMN adenylyltransferase (FMNAT), EC 2.7.7.2
   ATP C10H12N5O13P3 + FMN C17H19N4O9P + H+ → FAD + Diphosphate  (cytosol)
   Genes: ABAYE_RS19090
   Rhea 17239, 17240; KEGG R00161; MetaNetX MNXR95501

7. GTP cyclohydrolase II (GTPCII)
   GTP C10H12N5O14P3 + 3 H2O → 2 5 Diamino 6 hydroxy 4 5 phosphoribosylamino pyrimidine C9H14N5O8P + Formate + 2 H+ + Diphosphate  (cytosol)
   Genes: ABAYE_RS01020 or ABAYE_RS02415
   MetaNetX MNXR100454

8. Diaminohydroxyphosphoribosylaminopyrimidine deaminase (DHPPDA)
   2 5 Diamino 6 hydroxy 4 5 phosphoribosylamino pyrimidine C9H14N5O8P + H2O + H+ → 5-Amino-6-(5'-phosphoribosylamino)uracil + Ammonium  (cytosol)
   Genes: ABAYE_RS17645
   MetaNetX MNXR97430

9. 5-amino-6-(5-phosphoribosylamino)uracil reductase (APRAUR), EC 1.1.1.193
   5-Amino-6-(5'-phosphoribosylamino)uracil + H+ + NADPH → 5-Amino-6-(5'-phosphoribitylamino)uracil + NADP+  (cytosol)
   Genes: ABAYE_RS17645
   Rhea 17848, 17846; KEGG R03458; MetaNetX MNXR95898

10. Pyrimidine phosphatase (PMDPHT), EC 3.1.3.104, 3.1.3.-
   5-Amino-6-(5'-phosphoribitylamino)uracil + H2O → 4-(1-D-Ribitylamino)-5-aminouracil + Phosphate  (cytosol)
   Rhea 25197, 25200; KEGG R07280; MetaNetX MNXR96145